Reaction: CO2 + a reduced two electron carrier + Methanofuran = Formylmethanofuran + Acceptor + H2O
Not balanced or not checked.

The same reaction in each source database:
- ModelSEED: H2O + Acceptor + Formyl-methanofurans = CO2 + 4 H+ + Donor-H2 + Methanofurans

Names: formylmethanofuran:(acceptor) oxidoreductase; FORMYLMETHANOFURAN-DEHYDROGENASE-RXN.c; formylmethanofuran dehydrogenase; formylmethanofuran:acceptor oxidoreductase
EC numbers: 1.2.99.5 (Transferred entry: 1.2.7.12)
Source identifiers: ModelSEED rxn19729
MetaNetX MNXR175448
